Reaction: NADH + H+ + O2 + (S)-1-Phenylethanol <-> NAD+ + 2 H2O + Acetophenone (SABIO-RK)